MNXR192930: reaction in the MetaNetX namespace

Reaction: L-alanine + hydrogen acetylphosphonate = (S)-1-aminoethylphosphonate + H(+) + pyruvate
Mass and charge balanced.
Compounds:
- L-alanine (MNXM1105732; chebi:57972), C3H7NO2, charge 0, SMILES C[C@H]([NH3+])C(=O)[O-]
- hydrogen acetylphosphonate (MNXM1132208; metacycM:CPD-22776), C2H4O4P, charge -1, SMILES CC(=O)P(=O)([O-])O
- (S)-1-aminoethylphosphonate (MNXM115405; chebi:134098), C2H7NO3P, charge -1, SMILES C[C@@H]([NH3+])P(=O)([O-])[O-]
- H(+) (MNXM1; mnx:PROTON), H, charge 1, SMILES [H+]
- pyruvate (MNXM23; chebi:15361), C3H3O3, charge -1, SMILES CC(=O)C(=O)[O-]

The same reaction in each source database:
- MetaCyc RXN-21175: hydrogen acetylphosphonate + L-alanine => [(S)-1-aminoethyl]phosphonate + pyruvate + H+
